Organism: Bacillus subtilis (strain 168)

Member: Sucrose-6-phosphate hydrolase, gene sacA (BSU38040), UniProt P07819, EC 3.2.1.26
  Hydrolysis of terminal non-reducing beta-D-fructofuranoside residues in beta-D-fructofuranosides.

Pathway: sucrose metabolism (glycan biosynthesis) in Bacillus subtilis (strain 168).
